# ITGAV-ITGB3-SLC3A2 complex

Organism: Homo sapiens

## Subunits
Integrin alpha-V (ITGAV, UniProt P06756). The alpha-V (ITGAV) integrins are receptors for vitronectin, cytotactin, fibronectin, fibrinogen, laminin, matrix metalloproteinase-2, osteopontin, osteomodulin, prothrombin, thrombospondin and vWF. They recognize the sequence R-G-D in a wide array of ligands. In case of HIV-1 infection, the interaction with extracellular viral Tat protein seems to enhance angiogenesis in Kaposi's sarcoma lesions.
Integrin beta-3 (ITGB3, UniProt P05106)
4F2 cell-surface antigen heavy chain (SLC3A2, UniProt P08195). Required for the function of light chain amino-acid transporters. Involved in sodium-independent, high-affinity transport of large neutral amino acids such as phenylalanine, tyrosine, leucine, arginine and tryptophan. Involved in guiding and targeting of LAT1 and LAT2 to the plasma membrane. When associated with SLC7A6 or SLC7A7 acts as an arginine/glutamine exchanger, following an antiport mechanism for amino acid transport, influencing arginine release in exchange for extracellular amino acids. Plays a role in nitric oxide synthesis in human umbilical vein endothelial cells (HUVECs) via transport of L-arginine. Required for normal and neoplastic cell growth. When associated with SLC7A5/LAT1, is also involved in the transport of L-DOPA across the blood-brain barrier, and that of thyroid hormones triiodothyronine (T3) and thyroxine (T4) across the cell membrane in tissues such as placenta. Involved in the uptake of methylmercury (MeHg) when administered as the L-cysteine or D,L-homocysteine complexes, and hence plays a role in metal ion homeostasis and toxicity. When associated with SLC7A5 or SLC7A8, involved in the cellular activity of small molecular weight nitrosothiols, via the stereoselective transport of L- nitrosocysteine (L-CNSO) across the transmembrane. Together with ICAM1, regulates the transport activity LAT2 in polarized intestinal cells, by generating and delivering intracellular signals. When associated with SLC7A5, plays an important role in transporting L-leucine from the circulating blood to the retina across the inner blood-retinal barrier